Participants:
- L-cysteine [L-cysteine zwitterion]: CHEBI:35235; formula C3H7NO2S, charge 0; SMILES [NH3+][C@@H](CS)C(=O)[O-]
- H(+) [hydron]: CHEBI:15378; formula H, charge 1; SMILES [H+]
- cysteamine [cysteaminium]: CHEBI:58029; formula C2H8NS, charge 1; SMILES [NH3+]CCS
- CO2 [carbon dioxide]: CHEBI:16526; formula CO2, charge 0; SMILES O=C=O
Reaction SMILES (left to right): [NH3+][C@@H](CS)C(=O)[O-].[H+]>>[NH3+]CCS.O=C=O
Status: approved, chemically balanced.

Enzymes curated in Swiss-Prot (1 proteins, 1 organisms):
- Unknown prokaryotic organism: undec1A, Cysteine/Cysteine sulfinic acid decarboxylase (A0A2I9; experimental; PMID:17420004)

Literature: PMID:17420004

These participants make up RHEA:27746: L-cysteine + H(+) = cysteamine + CO2
Comment: Published in: "Biochemical characterization of a metagenome-derived decarboxylase." Jiang C., Shen P., Yan B., Wu B. Enzyme Microb. Technol. 45:58-63 (2009) DOI=10.1016/j.enzmictec.2009.03.003
